C1b-C2b:*-*:C5a+C5a-C2c+C8y; C1b-C8x:*-*:C5a+C8y-C8y+C8y; C1b-C8y:*-C8y:C5a+C5a-C5a+C8y; C5a-C2c:*-*:C1b+C1b+O5a-C1b+C2b+O1a; C5a-C6a:S2a+*-*+O6a:C1b+O5a-C1b+O6a; C5a-C8y:*-*:C1b+C8y+O5a-C8y+C8y+O1a; C5a-C8y:O5a+*-*+C8y:C1b+C1b-C2b+C8x
KEGG reaction class RC02497 (atom-type changes at the reaction centre, the different atoms and the matched atoms)

Substrate-product pairs
* Tetracenomycin F2 / 9,14-Decaketide intermediate 1

Reactions
* 9,14-Decaketide intermediate 1 <=> Tetracenomycin F2 + Acyl-carrier protein (R09355)

Pathways
* Biosynthesis of type II polyketide products (rn01057)
* Metabolic pathways (rn01100)
* Biosynthesis of secondary metabolites (rn01110)
